Organism: Mus musculus

Ligands in cell-cell communication lists:
1. Hc: listed by Baccin 2020, CellChatDB v2, CellTalkDB, ConnectomeDB2025, Ding 2016, LIANA mouse consensus, NicheNet v1, Skelly 2018, Yuzwa 2016; COMPLEMENT signalling; secreted signaling; KEGG: mmu04080; inferred from the human pair; secreted ligand; curators' verdict: not expressed; PMID 25568220, 10602324, 11773063, 15661745, 1847994, 9881961, 9553099
2. Rps19 (Small ribosomal subunit protein eS19): listed by Cain 2020, ConnectomeDB2025, Ding 2016, LIANA mouse consensus, NicheNet v1, OmniPath ligrecextra, Skelly 2018; inferred from the human pair; stimulation; PMID 11733378, 11107061, 16189514
3. Gnai2 (Guanine nucleotide-binding protein G(i) subunit alpha-2): listed by Cain 2020, CellTalkDB, LIANA mouse consensus, OmniPath ligrecextra, Skelly 2018; PMID 7962171, 25241761, 16189514
4. Fn1 (Fibronectin): listed by Cain 2020, LIANA mouse consensus, OmniPath ligrecextra, Skelly 2018; PMID 32196115
5. Agt (Angiotensinogen): listed by NicheNet v1; predicted
6. Anxa1 (Annexin A1): listed by NicheNet v1; predicted
7. Apln (Apelin): listed by NicheNet v1; predicted
8. App (Amyloid-beta precursor protein): listed by NicheNet v1; predicted
9. C3 (Complement C3): listed by NicheNet v1; predicted
10. C5 (Complement C5): listed by OmniPath ligrecextra; stimulation; PMID 9553099, 1847994, 11773063, 9881961, 15661745, 10602324, 37169960, 37852260, 36806352
11. Ccl19 (C-C motif chemokine 19): listed by NicheNet v1; predicted
12. Ccl20 (C-C motif chemokine 20): listed by NicheNet v1; predicted
13. Ccl21a (C-C motif chemokine 21a): listed by NicheNet v1; predicted
14. Ccl25 (C-C motif chemokine 25): listed by NicheNet v1; predicted
15. Ccl28 (C-C motif chemokine 28): listed by NicheNet v1; predicted
16. Ccl5 (C-C motif chemokine 5): listed by NicheNet v1; predicted
17. Cort (Cortistatin): listed by NicheNet v1; predicted
18. Cxcl1 (Growth-regulated alpha protein): listed by NicheNet v1; predicted
19. Cxcl10 (C-X-C motif chemokine 10): listed by NicheNet v1; predicted
20. Cxcl11 (C-X-C motif chemokine 11): listed by NicheNet v1; predicted
21. Cxcl12 (Stromal cell-derived factor 1): listed by NicheNet v1; predicted
22. Cxcl13 (C-X-C motif chemokine 13): listed by NicheNet v1; predicted
23. Cxcl16 (C-X-C motif chemokine 16): listed by NicheNet v1; predicted
24. Cxcl2 (C-X-C motif chemokine 2): listed by NicheNet v1; predicted
25. Cxcl5 (C-X-C motif chemokine 5): listed by NicheNet v1; predicted
26. Cxcl9 (C-X-C motif chemokine 9): listed by NicheNet v1; predicted
27. Gal (Galanin peptides): listed by NicheNet v1; predicted
28. Gm13306: listed by NicheNet v1; predicted
29. Hebp1 (Heme-binding protein 1): listed by NicheNet v1; predicted
30. Insl5 (Insulin-like peptide INSL5): listed by NicheNet v1; predicted
31. Kng1 (Kininogen-1): listed by NicheNet v1; predicted
32. Nms (Neuromedin-S): listed by NicheNet v1; predicted
33. Nmu (Neuromedin-U): listed by NicheNet v1; predicted
34. Npb (Neuropeptide B): listed by NicheNet v1; predicted
35. Npw: listed by NicheNet v1; predicted
36. Npy (Pro-neuropeptide Y): listed by NicheNet v1; predicted
37. Pdyn (Proenkephalin-B): listed by NicheNet v1; predicted
38. Penk (Proenkephalin-A): listed by NicheNet v1; predicted
39. Pf4 (Platelet factor 4): listed by NicheNet v1; predicted
40. Pmch (Pro-MCH): listed by NicheNet v1; predicted
41. Pnoc (Prepronociceptin): listed by NicheNet v1; predicted
42. Pomc (Pro-opiomelanocortin): listed by NicheNet v1; predicted
43. Ppbp: listed by NicheNet v1; predicted
44. Ppy (Pancreatic polypeptide prohormone): listed by NicheNet v1; predicted
45. Pyy (Peptide YY): listed by NicheNet v1; predicted
46. Rln3 (Relaxin-3): listed by NicheNet v1; predicted
47. Saa1 (Serum amyloid A-1 protein): listed by NicheNet v1; predicted
48. Sst (Somatostatin): listed by NicheNet v1; predicted

Receptor: C5ar1
Protein name: C5a anaphylatoxin chemotactic receptor 1